Organism: Homo sapiens
Source: DisGeNet, disease

Members (3):
1. BHMT, MTHFD1, NOS3

Category: Abruptio Placentae